2-nitropropane
Mus musculus, Comparative Toxicogenomics Database, MeSH C016617

2-nitropropane results in increased expression of mRNA:
- Apex1, Gadd45g (PMID 19268524)

2-nitropropane results in increased expression of protein:
- Apex1 (PMID 19268524)
- Trp53 (PMID 12189182)

2-nitropropane results in increased activity of protein:
- Casp3 (PMID 19268524)

Interactions in context:
- APEX1 protein affects the susceptibility to 2-nitropropane (PMID 19268524)
- APEX1 protein inhibits the reaction [2-nitropropane results in increased activity of CASP3 protein] (PMID 19268524)
- APEX1 protein inhibits the reaction [2-nitropropane results in increased expression of GADD45G mRNA] (PMID 19268524)
- APEX1 protein inhibits the reaction [2-nitropropane results in increased expression of TRP53 protein] (PMID 19268524)
- 2-nitropropane results in increased expression of and results in increased activity of POLB protein (PMID 12189182)
- POLB protein inhibits the reaction [2-nitropropane results in increased expression of TRP53 protein] (PMID 12189182)
